Reaction: 2 S-Adenosyl-L-methionine + Coumermic acid + dTDP-5-dimethyl-L-lyxose <-> 2 S-Adenosyl-L-homocysteine + 2 dTDP + Coumermycin D (SABIO-RK)